Pathway: selenocysteinyl-tRNA(Sec) biosynthesis
Organism: Wolbachia pipientis wMel

Class: Aminoacyl-tRNA biosynthesis

Sub-pathway: L-seryl-tRNA(Sec) from L-serine and tRNA(Sec)
Step 1 of 1: Serine--tRNA ligase, gene serS (WD_0028), UniProt Q73IW5, EC 6.1.1.11
  tRNA(Ser) + L-serine + ATP = L-seryl-tRNA(Ser) + AMP + diphosphate + H(+) [RHEA:12292]
  tRNA(Sec) + L-serine + ATP = L-seryl-tRNA(Sec) + AMP + diphosphate + H(+) [RHEA:42580]
  Location: Cytoplasm
  Evidence for the pathway: by sequence model
